MNXR196742: 3-O-acetyl-4'-O-demethylpapaveroxine 4'-O-methyltransferase

Reaction: S-adenosyl-L-homocysteine + 3-O-acetylpapaveroxine + H(+) = 3-O-acetyl-4'-O-demethylpapaveroxine + (S)-S-adenosyl-L-methionine
Mass and charge balanced.
Compounds:
- S-adenosyl-L-homocysteine (MNXM1102167; chebi:57856), C14H20N6O5S, charge 0, SMILES NC1=NC=NC2=C1N=CN2[C@@H]1O[C@H](CSCC[C@H]([NH3+])C(=O)[O-])[C@@H](O)[C@H]1O
- 3-O-acetylpapaveroxine (MNXM114540; chebi:141645), C24H27NO8, charge 0, SMILES COC1=C(OC)C(C=O)=C([C@H](OC(C)=O)[C@H]2C3=C(OC)C4=C(C=C3CCN2C)OCO4)C=C1
- H(+) (MNXM1; mnx:PROTON), H, charge 1, SMILES [H+]
- 3-O-acetyl-4'-O-demethylpapaveroxine (MNXM114541; chebi:141643), C23H25NO8, charge 0, SMILES COC1=C(OC)C(C=O)=C([C@H](OC(C)=O)[C@H]2C3=C(O)C4=C(C=C3CCN2C)OCO4)C=C1
- (S)-S-adenosyl-L-methionine (MNXM1363766; chebi:142094), C15H23N6O5S, charge 1, SMILES C[S@@+](CC[C@H]([NH3+])C(=O)[O-])C[C@H]1O[C@@H](N2C=NC3=C2N=CN=C3N)[C@H](O)[C@@H]1O
EC numbers: 2.1.1.352 (3-O-acetyl-4'-O-demethylpapaveroxine 4'-O-methyltransferase)

The same reaction in each source database:
- Rhea 57396: 3-O-acetyl-4'-O-demethylpapaveroxine + (S)-S-adenosyl-L-methionine = 3-O-acetylpapaveroxine + S-adenosyl-L-homocysteine + H(+)
